5'-Deoxyadenosine (cpd03091) in ModelSEED biochemistry

formula C10H13N5O3, charge 0, mass 251.0; SMILES C[C@H]1O[C@@H](n2cnc3c(N)ncnc32)[C@H](O)[C@@H]1O; InChIKey XGYIMTFOTBMPFP-KQYNXXCUSA-N

Synonyms: CH3Ado

KEGG C05198; MetaCyc CH33ADO; ChEBI 17319; BiGG dad_5

Formed in:
- 2 S-Adenosyl-L-methionine + CoproporphyrinogenIII <=> 2 CO2 + 2 L-Methionine + ProtoporphyrinogenIX + 2 5'-Deoxyadenosine (rxn04704, EC 1.3.98.3, 1.3.99.22)
- 2 S-Adenosyl-L-methionine + S + Dethiobiotin <=> 2 L-Methionine + BIOT + 2 5'-Deoxyadenosine (rxn05927, EC 2.8.1.6, 2.8.1.6-)
- S-Adenosyl-L-methionine + Dihydroflavodoxin + [Formate C-acetyltransferase]-glycine <=> L-Methionine + 5'-Deoxyadenosine + Flavodoxin semiquinone + [Formate C-acetyltransferase]-glycin-2-yl radical (rxn06768, EC 1.97.1.4)
- 2 S-Adenosyl-L-methionine + 2 H2S + Protein N6-(octanoyl)lysine <=> 2 L-Methionine + 2 H+ + 2 5'-Deoxyadenosine + Protein N6-(lipoyl)lysine (rxn07581, EC 2.8.1.8)
- 2 S-Adenosyl-L-methionine + 2 S + Octanoyl-ACP <=> 2 L-Methionine + 2 5'-Deoxyadenosine + Lipoyl-ACP (rxn07582, EC 2.8.1.8)
- S-Adenosyl-L-methionine + S + Dethiobiotin => L-Methionine + H+ + BIOT + 5'-Deoxyadenosine (rxn08180, EC 2.8.1.6)
- 2 S-Adenosyl-L-methionine + Octanoyl-ACP <=> 2 L-Methionine + 2 5'-Deoxyadenosine + Lipoyl-ACP (rxn12336)
- 2 NADPH + 2 S-Adenosyl-L-methionine + CoproporphyrinogenIII + 2 ferrodoxin (oxidized form 4:2) <=> 2 NADP + 2 CO2 + 2 L-Methionine + 2 H+ + ProtoporphyrinogenIX + 2 5'-Deoxyadenosine + 2 ferrodoxin (reduced form 4:2) (rxn13682)
- 5'-Deoxyadenosine [inside] <=> 5'-Deoxyadenosine [outside] (rxn13822)
- 2 S-Adenosyl-L-methionine + 2 S + Protein N6-(octanoyl)lysine <=> 2 L-Methionine + 2 5'-Deoxyadenosine + Protein N6-(lipoyl)lysine (rxn14033, EC 2.8.1.8)
- 2 S-Adenosyl-L-methionine + S + Dethiobiotin + 2 e- <=> 2 L-Methionine + BIOT + 2 5'-Deoxyadenosine (rxn14045, EC 2.8.1.6)
- S-Adenosyl-L-methionine + e- + Methylcobalamin + N-Adpt <=> L-Methionine + Vitamin B12r + 5'-Deoxyadenosine + N-Acetylphinothricin (rxn14047)
- S-Adenosyl-L-methionine + e- + Methylcobalamin + N-Acetyldemethylphosphinothricin tripeptide <=> L-Methionine + Vitamin B12r + 5'-Deoxyadenosine + N-Acetylbialaphos (rxn14352)
- S-Adenosyl-L-methionine + 2-Hydroxyethylphosphonate + e- + Methylcobalamin <=> L-Methionine + Vitamin B12r + 5'-Deoxyadenosine + 2-Hydroxypropylphosphonate (rxn14364)
- S-Adenosyl-L-methionine + 2-Deoxy-scyllo-inosamine => L-Methionine + H+ + 5'-Deoxyadenosine + 2-Deoxy-3-keto-scyllo-inosamine (rxn15847, EC 1.1.-.-, 1.1.99.-)
- H2O + 2 S-Adenosyl-L-methionine + p-hydroxyphenylpyruvate + 4--1-D-Ribitylamino-5-aminouracil => NH3 + 2 L-Methionine + 2 H+ + Oxalate + 2 5'-Deoxyadenosine + 7,8-didemethyl-8-hydroxy-5-deazariboflavin (rxn16233, EC 2.5.1.77)
- 2 S-Adenosyl-L-methionine + L-Cysteine + Dethiobiotin => L-Alanine + 2 L-Methionine + BIOT + 2 5'-Deoxyadenosine (rxn17731, EC 2.8.1.6)
- 2 S-Adenosyl-L-methionine [inside] + L-Cysteine [outside] + Dethiobiotin [inside] + Sulfurated-Sulfur-Acceptors [inside] <=> L-Alanine [outside] + 2 L-Methionine [inside] + BIOT [inside] + 2 5'-Deoxyadenosine [inside] + Unsulfurated-Sulfur-Acceptors [inside] (rxn17732, EC 2.8.1.6)
- S-Adenosyl-L-methionine + AIR => Formate + L-Methionine + 2 H+ + CO + 4-Amino-5-phosphomethyl-2-methylpyrimidine + 5'-Deoxyadenosine (rxn20643, EC 4.1.99.17)
- S-Adenosyl-L-methionine + Ribonuc-tri-P-reductases-inactive <=> L-Methionine + 5'-Deoxyadenosine + Ribonuc-tri-P-reductases-active (rxn20792, EC 1.97.1.-)
- S-Adenosyl-L-methionine + L-Tyrosine + Donor-H2 <=> L-Methionine + 2 H+ + p-Cresol + 5'-Deoxyadenosine + Iminoglycine + Acceptor (rxn21631, EC 4.1.99.19)
- 2 S-Adenosyl-L-methionine + 23S-rRNA-adenine-2503 <=> S-Adenosyl-homocysteine + L-Methionine + 5'-Deoxyadenosine + 23S-rRNA-2-methyladenine2503 (rxn21969, EC 2.1.1.192)
- 2 S-Adenosyl-L-methionine + 23S-rRNA-adenine-2503 <=> S-Adenosyl-homocysteine + L-Methionine + 5'-Deoxyadenosine + 23S-rRNA-8-methyladenine2503 (rxn22928, EC 2.1.1.224)
- S-Adenosyl-L-methionine + dTDP-4-amino-4,6-dideoxy-D-glucose + Donor-H2 <=> NH3 + L-Methionine + H+ + 5'-Deoxyadenosine + Acceptor + dTDP-3-oxo-3,4,6-trideoxy-alpha-D-glucopyranose (rxn23169, EC 4.3.1.-, 4.3.1.30)
- 2 S-Adenosyl-L-methionine + N-6-isopentyl adenosine-37 tRNA + Sulfurated-Sulfur-Acceptors <=> S-Adenosyl-homocysteine + L-Methionine + H+ + 5'-Deoxyadenosine + 2-methylthio-N-6-isopentyl adenosine-37 tRNA + Unsulfurated-Sulfur-Acceptors (rxn26095, EC 2.8.1.-)
- S-Adenosyl-L-methionine + 2 H+ + 6-Carboxy-5,6,7,8-tetrahydropterin => NH3 + L-Methionine + 5'-Deoxyadenosine + 7-Carboxy-7-carbaguanine (rxn26438, EC 4.3.99.-)
- S-Adenosyl-L-methionine + H+ + PRPn <=> L-Methionine + Methane + 5'-Deoxyadenosine + 5-phospho-alpha-D-ribosyl 1,2-cyclic phosphate (rxn26459)
- 2 S-Adenosyl-L-methionine + 2 H2S + Octanoylated-domains <=> 2 L-Methionine + 2 H+ + 2 5'-Deoxyadenosine + Lipoyl-Protein-N6-lipoyllysine (rxn26483, EC 2.8.1.8)
- S-Adenosyl-L-methionine + Formate-acetyltransferase-glycine + Reduced-flavodoxins <=> L-Methionine + H+ + 5'-Deoxyadenosine + Flavodoxins-Semiquinones + Formate-acetyltrans-glycine-radical (rxn27281, EC 1.97.1.4)
- S-Adenosyl-L-methionine + Reduced-flavodoxins + PYRUVFORMLY-INACTIVE-CPLX <=> L-Methionine + 5'-Deoxyadenosine + Oxidized-flavodoxins + PYRUVFORMLY-CPLX (rxn27492, EC 1.97.1.4)
- 2 S-Adenosyl-L-methionine + 3 S + Protein-6-N-octanoyl-lysine <=> 2 L-Methionine + 2 5'-Deoxyadenosine + Protein-6-N-lipoyl-lysine (rxn27532, EC 2.8.1.8)
- S-Adenosyl-L-methionine + Reduced-flavodoxins + KETOBUTFORMLY-INACT-MONOMER <=> 5'-Deoxyadenosine + Oxidized-flavodoxins + KETOBUTFORMLY-MONOMER (rxn29005, EC 1.97.1.4)
- S-Adenosyl-L-methionine + CoproporphyrinogenIII <=> 2 CO2 + L-Methionine + H+ + ProtoporphyrinogenIX + 5'-Deoxyadenosine (rxn31515)
- S-Adenosyl-L-methionine + 2 S + Protein N6-(octanoyl)lysine <=> L-Methionine + H+ + 5'-Deoxyadenosine + Protein N6-(lipoyl)lysine (rxn31528)
- S-Adenosyl-L-methionine + 2 S + Octanoyl-ACP <=> L-Methionine + H+ + 5'-Deoxyadenosine + Lipoyl-ACP (rxn31529)
- 2 S-Adenosyl-L-methionine + Dethiobiotin + S-donor <=> 2 L-Methionine + 2 H+ + BIOT + 2 5'-Deoxyadenosine (rxn32031, EC 2.8.1.6)
- 2 S-Adenosyl-L-methionine + 2 H+ + Dethiobiotin + 2 e- + S-donor <=> 2 L-Methionine + BIOT + 2 5'-Deoxyadenosine (rxn39281)
- 2 S-Adenosyl-L-methionine + Protein N6-(octanoyl)lysine + 2 S-donor <=> 2 L-Methionine + 2 5'-Deoxyadenosine + Protein N6-(lipoyl)lysine (rxn39856)
- 2 S-Adenosyl-L-methionine + Octanoyl-ACP + 2 S-donor <=> 2 L-Methionine + 2 5'-Deoxyadenosine + Lipoyl-ACP (rxn39857)
- S-Adenosyl-L-methionine + Dehypoxanthine futalosine => L-Methionine + H+ + 5'-Deoxyadenosine + Cyclic de-hypoxanthine futalosine (rxn39912, EC 1.21.98.1, 1.21.99.2)
- S-Adenosyl-L-methionine + L-Tyrosine + AH2 <=> L-Methionine + p-Cresol + 5'-Deoxyadenosine + A + Iminoglycine (rxn40101)
- S-Adenosyl-L-methionine + Pyruvate + rRNA containing N1-methylguanine <=> H2O + CO2 + L-Methionine + 5'-Deoxyadenosine + 4-Demethylwyosine in tRNA(Phe) (rxn40321, EC 4.1.3.44)
- 2 S-Adenosyl-L-methionine + tRNA containing 6-isopentenyladenosine + S-donor <=> S-Adenosyl-homocysteine + L-Methionine + 5'-Deoxyadenosine + 2-Methylthio-N6-dimethylallyladenine in tRNA (rxn40391, EC 2.8.4.3)
- S-Adenosyl-L-methionine + tRNA containing 6-isopentenyladenosine + S-donor <=> L-Methionine + 5'-Deoxyadenosine + 2-Thio-N6-dimethylallyladenine in tRNA (rxn40392)
- 2 S-Adenosyl-L-methionine + S-donor + N6-L-Threonylcarbamoyladenine in tRNA <=> S-Adenosyl-homocysteine + L-Methionine + 5'-Deoxyadenosine + 2-Methylthio-N6-L-threonylcarbamoyladenine in tRNA (rxn40395, EC 2.8.4.5)
- S-Adenosyl-L-methionine + S-donor + N6-L-Threonylcarbamoyladenine in tRNA <=> L-Methionine + 5'-Deoxyadenosine + 2-Thio-N6-L-threonylcarbamoyladenine in tRNA (rxn40396)
- 2 S-Adenosyl-L-methionine + Peptide L-aspartate + S-donor <=> S-Adenosyl-homocysteine + L-Methionine + 5'-Deoxyadenosine + [Ribosomal protein S12]-3-methylthioaspartate (rxn40398, EC 2.8.4.4)
- S-Adenosyl-L-methionine + Peptide L-aspartate + S-donor <=> L-Methionine + 5'-Deoxyadenosine + [Ribosomal protein S12]-3-thioaspartate (rxn40399)
- S-Adenosyl-L-methionine + 13(1)-Hydroxy-Mg-protoporphyrin IX 13-monomethyl ester <=> L-Methionine + H+ + 5'-Deoxyadenosine + 13(1)-Oxo-Mg-protoporphyrin IX 13-monomethyl ester (rxn40559)
- H2O + S-Adenosyl-L-methionine + (31R)-8-ethyl-12-methylbacteriochlorophyllide c <=> L-Methionine + H+ + 5'-Deoxyadenosine + (31R)-8-ethyl-71-12-methylbacteriochlorophyllide c (rxn40675)
- H2O + S-Adenosyl-L-methionine + (31R)-8,12-diethyl-71-hydroxybacteriochlorophyllide c <=> L-Methionine + H+ + 5'-Deoxyadenosine + (31R)-8,12-diethyl-71,71-dihydroxybacteriochlorophyllide c (rxn40823)
- S-Adenosyl-L-methionine + Donor-H2 + alpha-D-ribose-1-[N-(phosphonomethyl)glycine] 5-phosphate <=> L-Methionine + Sarcosine + 5'-Deoxyadenosine + Acceptor + 5-phospho-alpha-D-ribosyl 1,2-cyclic phosphate (rxn40853, EC 4.7.1.1)
- H2O + S-Adenosyl-L-methionine + 12-ethyl-71-hydroxy-8-propylbacteriochlorophyllide c <=> L-Methionine + H+ + 5'-Deoxyadenosine + 12-ethyl-71,71-dihydroxy-8-propylbacteriochlorophyllide c (rxn40940)
- H2O + 2 S-Adenosyl-L-methionine + 12-ethyl-8-isobutylbacteriochlorophyllide c <=> 2 L-Methionine + 2 H+ + 2 5'-Deoxyadenosine + 12-ethyl-8-isobutylbacteriochlorophyllide e (rxn41030, EC 1.17.98.2)
- S-Adenosyl-L-methionine + Choline-trimethylamine-lyase <=> L-Methionine + 5'-Deoxyadenosine + Activated-choline-trimethylamine-lyase (rxn41048)
- 2 S-Adenosyl-L-methionine + Heme + 5 H+ + 2 Reduced-flavodoxins <=> S-Adenosyl-homocysteine + L-Methionine + 5'-Deoxyadenosine + Fe+2 + 2 Oxidized-flavodoxins + (4Z,10Z,14E)-8,12-bis(2-carboxyethyl)-3,7,13,18-tetramethyl-1,2,17-trivinyl-23,24-dihydrobilin (rxn41383, EC 2.1.1.342)
- 2 S-Adenosyl-L-methionine + Octanoylated-Gcv-H + 2 Reduced-2Fe-2S-Ferredoxins + 2 Sulfurated-Sulfur-Acceptors <=> 2 L-Methionine + 2 H+ + 2 5'-Deoxyadenosine + 2 Oxidized-2Fe-2S-Ferredoxins + PROTEIN-LIPOYLLYSINE + 2 Unsulfurated-Sulfur-Acceptors (rxn41513, EC 2.8.1.8)
- H2O + 2 S-Adenosyl-L-methionine + CPD-18867 <=> 2 L-Methionine + 2 H+ + 2 5'-Deoxyadenosine + Chlorophyllide-e (rxn41667)
- S-Adenosyl-L-methionine + AIR + Donor-H2 <=> Phosphate + NH3 + Formate + L-Methionine + 2 H+ + 5'-Deoxyadenosine + Acceptor + 1H-benzimidazol-5-ol (rxn41668, EC 4.1.99.23)
- 2 S-Adenosyl-L-methionine + 2-Demethylmenaquinone 8 + Reduced-flavodoxins <=> S-Adenosyl-homocysteine + L-Methionine + 5'-Deoxyadenosine + Oxidized-flavodoxins + 2-demethyl-8-methylmenaquinone-8 (rxn41820, EC 2.1.1.gk)
- 2 S-Adenosyl-L-methionine + 2 Donor-H2 + 12,18-didecarboxysiroheme <=> 2 Acetate + 2 L-Methionine + 2 H+ + 2 5'-Deoxyadenosine + 2 Acceptor + Fe-coproporphyrin III (rxn41877)
- 2 S-Adenosyl-L-methionine + 7 H+ + Octanoylated-domains + 2 Reduced-ferredoxins + Fe4S4-Cluster-Protein <=> 2 L-Methionine + 2 H2S + 2 5'-Deoxyadenosine + 4 Fe+2 + Dihydro-Lipoyl-Proteins + 2 Oxidized-ferredoxins + Iron-Sulfur-Cluster-Scaffold-Proteins (rxn42083)
- H2O + S-Adenosyl-L-methionine + 7-hydroxy-bacteriochlorophyllide-d <=> L-Methionine + H+ + 5'-Deoxyadenosine + 7-dihydroxy-bacteriochlorophyllide-d (rxn42273)
- S-Adenosyl-L-methionine + L-Tyrosine + 4--1-D-Ribitylamino-5-aminouracil => L-Methionine + H+ + 5'-Deoxyadenosine + Iminoglycine + 5-amino-5-(4-hydroxybenzyl)-6-(D-ribitylimino)-5,6-dihydrouracil (rxn42355, EC 2.5.1.147)
- NADPH + S-Adenosyl-L-methionine + L-Tyrosine => NADP + L-Methionine + p-Cresol + 5'-Deoxyadenosine + Iminoglycine (rxn42709, EC 4.1.99.19)
- 2 S-Adenosyl-L-methionine + 2 Reduced-2Fe-2S-Ferredoxins + 2 Sulfurated-Sulfur-Acceptors + a-pyruvate-dehydrogenase-E2-protein-Nsup <=> 2 L-Methionine + 2 H+ + 2 5'-Deoxyadenosine + 2 Oxidized-2Fe-2S-Ferredoxins + Pyruvate-dehydrogenase-lipoate + 2 Unsulfurated-Sulfur-Acceptors (rxn42726)
- H2O + S-Adenosyl-L-methionine + 12-ethyl-71-hydroxy-8-isobutylbacteriochlorophyllide c <=> L-Methionine + H+ + 5'-Deoxyadenosine + 12-ethyl-71,71-dihydroxy-8-isobutylbacteriochlorophyllide c (rxn42828)
- 2 S-Adenosyl-L-methionine + 3 H+ + 2 Reduced-flavodoxins + cytosyl-beta-D-glucuronate <=> CO2 + 2 L-Methionine + 2 5'-Deoxyadenosine + 2 Oxidized-flavodoxins + cytosyl-alpha-L-arabinopyranose (rxn42837)
- S-Adenosyl-L-methionine + Dethiobiotin + 2 Reduced-2Fe-2S-Ferredoxins + Sulfurated-Sulfur-Acceptors <=> L-Methionine + 5'-Deoxyadenosine + 9-mercaptodesthiobiotin + 2 Oxidized-2Fe-2S-Ferredoxins + Unsulfurated-Sulfur-Acceptors (rxn42847)
- 2 S-Adenosyl-L-methionine + 16S-rRNA-adenine1408 + 2 Reduced-2Fe-2S-Ferredoxins <=> S-Adenosyl-homocysteine + L-Methionine + 5'-Deoxyadenosine + 23S-rRNA-2-O-methyladenosine1067 + 2 Oxidized-2Fe-2S-Ferredoxins (rxn43069)
- S-Adenosyl-L-methionine + PRPn + Donor-H2 <=> L-Methionine + H+ + Methane + 5'-Deoxyadenosine + Acceptor + 5-phospho-alpha-D-ribosyl 1,2-cyclic phosphate (rxn43120)
- 2 S-Adenosyl-L-methionine + N-Adpt + Donor-H2 <=> S-Adenosyl-homocysteine + L-Methionine + 2 H+ + 5'-Deoxyadenosine + N-Acetylphinothricin + Acceptor (rxn43220, EC 2.1.1.326)
- S-Adenosyl-L-methionine + 13(1)-Oxo-Mg-protoporphyrin IX 13-monomethyl ester <=> L-Methionine + H+ + 5'-Deoxyadenosine + Divinylprotochlorophyllide (rxn43329)
- S-Adenosyl-L-methionine + 5-amino-5-(4-hydroxybenzyl)-6-(D-ribitylimino)-5,6-dihydrouracil => NH3 + L-Methionine + 5'-Deoxyadenosine + 7,8-didemethyl-8-hydroxy-5-deazariboflavin (rxn43368, EC 4.3.1.32)
- 2 S-Adenosyl-L-methionine + 2 Reduced-2Fe-2S-Ferredoxins + 2 Sulfurated-Sulfur-Acceptors + a-2-oxoglutarate-dehydrogenase-E2-protei <=> 2 L-Methionine + 2 H+ + 2 5'-Deoxyadenosine + 2 Oxidized-2Fe-2S-Ferredoxins + Oxo-glutarate-dehydrogenase-lipoyl + 2 Unsulfurated-Sulfur-Acceptors (rxn43697)
- 2 S-Adenosyl-L-methionine + Donor-H2 + Protein-L-Aspartates + Sulfurated-Sulfur-Acceptors <=> S-Adenosyl-homocysteine + L-Methionine + 2 H+ + 5'-Deoxyadenosine + Acceptor + Unsulfurated-Sulfur-Acceptors + Ribosomal-protein-S12-3-methylthio-Asp89 (rxn43933, EC 2.8.4.4)
- 2 S-Adenosyl-L-methionine + Fe-coproporphyrin III => 2 CO2 + Heme + 2 L-Methionine + 2 5'-Deoxyadenosine (rxn44157, EC 1.3.98.M2)
- 2 S-Adenosyl-L-methionine + 6-hydroxymethyl dihydropterin + 2 5,10-Methylenetetrahydromethanopterin + Donor-H2 + 2 Lact-Coa <=> 2 L-Methionine + 2 5'-Deoxyadenosine + 2 7,8-Dihydromethanopterin + Acceptor + 2 Inactive-lactyl-Coa-dehydratases + 2-amino-6-[1-hydroxyethyl]-7-methyl-7,8-dihydropterin (rxn44185)
- 2 S-Adenosyl-L-methionine + Donor-H2 + Sulfurated-Sulfur-Acceptors + N6-L-threonylcarbamoyladenine37-tRNAs <=> S-Adenosyl-homocysteine + L-Methionine + 2 H+ + 5'-Deoxyadenosine + Acceptor + Unsulfurated-Sulfur-Acceptors + 2-MT-N6-L-THR-carbamoyladenine37-tRNAs (rxn44273, EC 2.8.4.5)
- H2O + S-Adenosyl-L-methionine + 12-ethyl-8-isobutylbacteriochlorophyllide c <=> L-Methionine + H+ + 5'-Deoxyadenosine + 12-ethyl-71-hydroxy-8-isobutylbacteriochlorophyllide c (rxn44388)
- H2O + S-Adenosyl-L-methionine + (31R)-8,12-diethylbacteriochlorophyllide c <=> L-Methionine + H+ + 5'-Deoxyadenosine + (31R)-8,12-diethyl-71-hydroxybacteriochlorophyllide c (rxn44418)
- 2 S-Adenosyl-L-methionine + Donor-H2 + 2-hydroxyethylphosphonate-CMP <=> S-Adenosyl-homocysteine + L-Methionine + 2 H+ + 5'-Deoxyadenosine + Acceptor + 2-hydroxyprophylphosphonate-CMP (rxn44579, EC 2.1.1.308)
- S-Adenosyl-L-methionine + 9-mercaptodesthiobiotin => L-Methionine + H+ + BIOT + 5'-Deoxyadenosine (rxn44707)
- S-Adenosyl-L-methionine + Pyruvate + tRNA containing N1-methylguanine <=> H2O + CO2 + L-Methionine + 5'-Deoxyadenosine + tRNAPhe-Containing-4-demethylwyosine-37 (rxn44895, EC 4.1.3.44)
- 2 S-Adenosyl-L-methionine + N-acetyl-demethyl-PTT + Donor-H2 <=> S-Adenosyl-homocysteine + L-Methionine + 2 H+ + 5'-Deoxyadenosine + Acceptor + N-acetyl-PTT (rxn45176)
- 2 S-Adenosyl-L-methionine + Demethylmenaquinones + Reduced-flavodoxins <=> S-Adenosyl-homocysteine + L-Methionine + 5'-Deoxyadenosine + Oxidized-flavodoxins + 8-Methyldemethylmenaquinones (rxn45192)
- H2O + S-Adenosyl-L-methionine + CPD-18867 <=> L-Methionine + H+ + 5'-Deoxyadenosine + 7-hydroxy-bacteriochlorophyllide-c (rxn45322)
- S-Adenosyl-L-methionine + GTP + Donor-H2 <=> L-Methionine + H+ + 5'-Deoxyadenosine + Acceptor + (8S)-3',8-cyclo-7,8-dihydroguanosine 5'-triphosphate (rxn45425, EC 4.1.99.22)
- H2O + S-Adenosyl-L-methionine + 7-hydroxy-bacteriochlorophyllide-c <=> L-Methionine + H+ + 5'-Deoxyadenosine + 7-dihydroxy-bacteriochlorophyllide-c (rxn45465)
- 2 S-Adenosyl-L-methionine + H+ + Reduced-ferredoxins + Sulfurated-Sulfur-Acceptors + NifB-with-K-cluster <=> S-Adenosyl-homocysteine + L-Methionine + 5'-Deoxyadenosine + Oxidized-ferredoxins + Unsulfurated-Sulfur-Acceptors + NifB-with-L-cluster (rxn45743)
- 2 S-Adenosyl-L-methionine + Donor-H2 + N-6-isopentyl adenosine-37 tRNA + Sulfurated-Sulfur-Acceptors <=> S-Adenosyl-homocysteine + L-Methionine + 2 H+ + 5'-Deoxyadenosine + Acceptor + ms2i6A + Unsulfurated-Sulfur-Acceptors (rxn45948, EC 2.8.4.3)
- H2O + S-Adenosyl-L-methionine + Bacteriochlorophyllide-d <=> L-Methionine + H+ + 5'-Deoxyadenosine + 7-hydroxy-bacteriochlorophyllide-d (rxn46157)
- 2 S-Adenosyl-L-methionine + Dethiobiotin + 2 Reduced-2Fe-2S-Ferredoxins + Sulfurated-Sulfur-Acceptors <=> 2 L-Methionine + H+ + BIOT + 2 5'-Deoxyadenosine + 2 Oxidized-2Fe-2S-Ferredoxins + Unsulfurated-Sulfur-Acceptors (rxn46205, EC 2.8.1.6)
- H2O + S-Adenosyl-L-methionine + 12-ethyl-8-propylbacteriochlorophyllide c <=> L-Methionine + H+ + 5'-Deoxyadenosine + 12-ethyl-71-hydroxy-8-propylbacteriochlorophyllide c (rxn46222)
- S-Adenosyl-L-methionine + PqqA-Proteins <=> L-Methionine + H+ + 5'-Deoxyadenosine + PqqA-Proteins-with-linked-Glu-Tyr (rxn46443, EC 1.21.98.4)
- 2 S-Adenosyl-L-methionine + 23S-rRNA-adenine-2503 + 2 Reduced-2Fe-2S-Ferredoxins <=> S-Adenosyl-homocysteine + L-Methionine + 5'-Deoxyadenosine + 23S-rRNA-8-methyladenine2503 + 2 Oxidized-2Fe-2S-Ferredoxins (rxn46475, EC 2.1.1.224)
- 2 S-Adenosyl-L-methionine + Menaquinone 8 + Reduced-flavodoxins <=> S-Adenosyl-homocysteine + L-Methionine + 5'-Deoxyadenosine + Oxidized-flavodoxins + 8-methylmenaquinone-8 (rxn46481)
- H2O + 2 S-Adenosyl-L-methionine + (31R)-8-ethyl-12-methylbacteriochlorophyllide c <=> 2 L-Methionine + 2 H+ + 2 5'-Deoxyadenosine + (31R)-8-ethyl-12-methylbacteriochlorophyllide e (rxn46569)
- S-Adenosyl-L-methionine + Reduced-flavodoxins + Ribonuc-tri-P-reductases-inactive <=> L-Methionine + H+ + 5'-Deoxyadenosine + Flavodoxins-Semiquinones + Ribonuc-tri-P-reductases-active (rxn46613)
- H2O + 2 S-Adenosyl-L-methionine + 12-ethyl-8-propylbacteriochlorophyllide c <=> 2 L-Methionine + 2 H+ + 2 5'-Deoxyadenosine + 12-ethyl-8-propylbacteriochlorophyllide e (rxn46740)
- 2 S-Adenosyl-L-methionine + 23S-rRNA-adenine-2503 + 2 Reduced-2Fe-2S-Ferredoxins <=> S-Adenosyl-homocysteine + L-Methionine + 5'-Deoxyadenosine + 23S-rRNA-2-methyladenine2503 + 2 Oxidized-2Fe-2S-Ferredoxins (rxn46764, EC 2.1.1.192)
- 2 H2O + 2 S-Adenosyl-L-methionine + 12,18-didecarboxysiroheme <=> 2 L-Methionine + 2 H+ + 2 Propionate + 2 5'-Deoxyadenosine + pre-heme d1 (rxn46806)
- H2O + 3 S-Adenosyl-L-methionine + Mg-Protoporphyrin IX 13-monomethyl ester <=> 3 L-Methionine + 3 H+ + 3 5'-Deoxyadenosine + Divinylprotochlorophyllide (rxn46812, EC 1.21.98.3)
- H2O + S-Adenosyl-L-methionine + Mg-Protoporphyrin IX 13-monomethyl ester <=> L-Methionine + H+ + 5'-Deoxyadenosine + 13(1)-Hydroxy-Mg-protoporphyrin IX 13-monomethyl ester (rxn46959)
- H2O + 2 S-Adenosyl-L-methionine + (31R)-8,12-diethylbacteriochlorophyllide c <=> 2 L-Methionine + 2 H+ + 2 5'-Deoxyadenosine + (31R)-8,12-diethylbacteriochlorophyllide e (rxn47125)
- S-Adenosyl-L-methionine + Donor-H2 + 1-(2-N-acetamidomethylphosphonato) 5-phospho-alpha-D-ribose <=> L-Methionine + H+ + 5'-Deoxyadenosine + Acceptor + 5-phospho-alpha-D-ribosyl 1,2-cyclic phosphate + N-methylacetamide (rxn47555)
- 2 S-Adenosyl-L-methionine + Donor-H2 + N-acetyldemethylphosphinothricyl-L-alanyl-L-leucine <=> S-Adenosyl-homocysteine + L-Methionine + 2 H+ + 5'-Deoxyadenosine + Acceptor + N-acetylphosphinothricyl-L-alanyl-L-leucine (rxn47707)
- S-Adenosyl-L-methionine + Donor-H2 + N-6-isopentyl adenosine-37 tRNA + Sulfurated-Sulfur-Acceptors <=> L-Methionine + H+ + 5'-Deoxyadenosine + Acceptor + Unsulfurated-Sulfur-Acceptors + 2-sulfanyl-N6-dimethylallyladenosine37 in tRNA (rxn47743)
- 2 S-Adenosyl-L-methionine + Menaquinone6 + Reduced-flavodoxins <=> S-Adenosyl-homocysteine + L-Methionine + 5'-Deoxyadenosine + Oxidized-flavodoxins + 8-methylmenaquinone-6 (rxn47748)
- S-Adenosyl-L-methionine + Methylcobalamin + 32,33,34,35-bacteriohopanetetrol <=> L-Methionine + 5'-Deoxyadenosine + cob(III)alamin + 2-methylbacteriohopane-32,33,34,35-tetrol (rxn48104)
- 2 S-Adenosyl-L-methionine + Menaquinones + Reduced-flavodoxins <=> S-Adenosyl-homocysteine + L-Methionine + 5'-Deoxyadenosine + Oxidized-flavodoxins + 8-Methylmenaquinones (rxn48281)
- H2O + S-Adenosyl-L-methionine + (31R)-8-ethyl-71-12-methylbacteriochlorophyllide c <=> L-Methionine + H+ + 5'-Deoxyadenosine + (31R)-8-ethyl-71,71-dihydroxy-12-methylbacteriochlorophyllide c (rxn48325)
- H2O + 2 S-Adenosyl-L-methionine + Bacteriochlorophyllide-d <=> 2 L-Methionine + 2 H+ + 2 5'-Deoxyadenosine + Bacteriochlorophyllide-f (rxn48350)
- 2 S-Adenosyl-L-methionine + Reduced flavodoxin + a menaquinone <=> S-Adenosyl-homocysteine + L-Methionine + 3 H+ + 5'-Deoxyadenosine + Oxidized flavodoxin + an 8-methylmenaquinone (rxn48826)
- 2 S-Adenosyl-L-methionine + Heme + 2 Reduced flavodoxin <=> S-Adenosyl-homocysteine + L-Methionine + 5'-Deoxyadenosine + Fe+2 + 2 Oxidized flavodoxin + anaerobilin (rxn48987)
- 2 S-Adenosyl-L-methionine + 4 H+ + 2 oxidized [2Fe-2S]-[ferredoxin] + [[Fe-S] cluster scaffold protein carrying a second [4Fe-4S](2+) cluster] + N(6)-octanoyl-L-lysyl-[protein] <=> 2 L-Methionine + 2 H2S + 2 5'-Deoxyadenosine + 4 Fe+3 + 2 reduced [2Fe-2S]-[ferredoxin] + (R)-N(6)-dihydrolipoyl-L-lysyl-[protein] + [[Fe-S] cluster scaffold protein] (rxn49078)
- S-Adenosyl-L-methionine + L-seryl-[sulfatase] <=> L-Methionine + H+ + 5'-Deoxyadenosine + 3-oxo-L-alanyl-[sulfatase] (rxn49155)
- S-Adenosyl-L-methionine + Reduced flavodoxin + glycyl-[formate C-acetyltransferase] <=> L-Methionine + H+ + 5'-Deoxyadenosine + glycin-2-yl radical-[formate C-acetyltransferase] + semiquinone [flavodoxin] (rxn49265)
- 2 S-Adenosyl-L-methionine + Dethiobiotin + 2 reduced [2Fe-2S]-[ferredoxin] + [sulfur carrier]-SH <=> 2 L-Methionine + BIOT + 2 5'-Deoxyadenosine + 2 oxidized [2Fe-2S]-[ferredoxin] + [sulfur carrier]-H (rxn49451)
- S-Adenosyl-L-methionine + H+ + PRPn + Donor-H2 <=> L-Methionine + Methane + 5'-Deoxyadenosine + 5-phospho-alpha-D-ribosyl 1,2-cyclic phosphate + Sulfur-Acceptors (rxn50300)
- S-Adenosyl-L-methionine + Donor-H2 + N(6)-dimethylallyladenosine(37) in tRNA + [sulfur carrier]-SH <=> L-Methionine + H+ + 5'-Deoxyadenosine + Sulfur-Acceptors + 2-sulfanyl-N6-dimethylallyladenosine37 in tRNA + [sulfur carrier]-H (rxn50494)
- S-Adenosyl-L-methionine + Pyruvate + N(1)-methylguanosine(37) in tRNA(Phe) <=> H2O + CO2 + L-Methionine + 5'-Deoxyadenosine + 4-demethylwyosine(37) in tRNA(Phe) (rxn50496)
- S-Adenosyl-L-methionine + Donor-H2 + L-aspartate(89)-[ribosomal protein uS12]-methanesulfate <=> L-Methionine + H+ + 5'-Deoxyadenosine + Sulfur-Acceptors + 3-methylsulfanyl-L-aspartate(89)-[ribosomal protein uS12]-hydrogen (rxn50497)
- 2 S-Adenosyl-L-methionine + Donor-H2 + N(6)-dimethylallyladenosine(37) in tRNA + [sulfur carrier]-SH <=> S-Adenosyl-homocysteine + L-Methionine + 2 H+ + 5'-Deoxyadenosine + ms2i6A + Sulfur-Acceptors + [sulfur carrier]-H (rxn50599)
- S-Adenosyl-L-methionine + Donor-H2 + N(6)-L-threonylcarbamoyladenosine(37) in tRNA + [sulfur carrier]-SH <=> L-Methionine + H+ + 5'-Deoxyadenosine + Sulfur-Acceptors + 2-sulfanyl-N(6)-L-threonylcarbamoyladenosine(37) in tRNA + [sulfur carrier]-H (rxn50600)
- 2 S-Adenosyl-L-methionine + Donor-H2 + N(6)-L-threonylcarbamoyladenosine(37) in tRNA + [sulfur carrier]-SH <=> S-Adenosyl-homocysteine + L-Methionine + 2 H+ + 5'-Deoxyadenosine + Sulfur-Acceptors + 2-methylsulfanyl-N(6)-L-threonylcarbamoyladenosine(37) in tRNA + [sulfur carrier]-H (rxn50601)
- 2 S-Adenosyl-L-methionine + Donor-H2 + L-aspartate(89)-[ribosomal protein uS12]-hydrogen + [sulfur carrier]-SH <=> S-Adenosyl-homocysteine + L-Methionine + 2 H+ + 5'-Deoxyadenosine + Sulfur-Acceptors + 3-methylsulfanyl-L-aspartate(89)-[ribosomal protein uS12]-hydrogen + [sulfur carrier]-H (rxn50604)
- 2 S-Adenosyl-L-methionine + 2 H+ + 2 Donor-H2 + 12,18-didecarboxysiroheme <=> 2 Acetate + 2 L-Methionine + 2 5'-Deoxyadenosine + 2 Sulfur-Acceptors + Fe-coproporphyrin III (rxn50652)
- S-Adenosyl-L-methionine + H+ + dTDP-4-amino-4,6-dideoxy-D-glucose + Donor-H2 <=> NH3 + L-Methionine + 5'-Deoxyadenosine + dTDP-3-oxo-4,6-dideoxy-alpha-D-glucose + Sulfur-Acceptors (rxn51032)
- 2 S-Adenosyl-L-methionine + 2 reduced [2Fe-2S]-[ferredoxin] + adenosine(2503) in 23S rRNA <=> S-Adenosyl-homocysteine + L-Methionine + 5'-Deoxyadenosine + 2 oxidized [2Fe-2S]-[ferredoxin] + 8-methyladenosine(2503) in 23S rRNA (rxn51574)
- 2 S-Adenosyl-L-methionine + 2 reduced [2Fe-2S]-[ferredoxin] + adenosine(2503) in 23S rRNA <=> S-Adenosyl-homocysteine + L-Methionine + 5'-Deoxyadenosine + 2 oxidized [2Fe-2S]-[ferredoxin] + 2-methyladenosine(2503) in 23S rRNA (rxn51623)
- 2 S-Adenosyl-L-methionine + 2 reduced [2Fe-2S]-[ferredoxin] + adenosine(37) in tRNA <=> S-Adenosyl-homocysteine + L-Methionine + 5'-Deoxyadenosine + 2 oxidized [2Fe-2S]-[ferredoxin] + 2-methyladenosine(37) in tRNA (rxn51708)
- S-Adenosyl-L-methionine + H+ + Neomycin C + Donor-H2 <=> L-Methionine + Neomycin B + 5'-Deoxyadenosine + Sulfur-Acceptors (rxn52493)
- H2O + 3 S-Adenosyl-L-methionine + Mg-protoporphyrin IX 13-monomethyl ester <=> 3 L-Methionine + 3 H+ + 3 5'-Deoxyadenosine + 3,8-divinyl protochlorophyllide a (rxn52746)
- H2O + S-Adenosyl-L-methionine + Mg-protoporphyrin IX 13-monomethyl ester <=> L-Methionine + H+ + 5'-Deoxyadenosine + Mg-13(1)-hydroxyprotoporphyrin 13-monomethyl ester (rxn52747)
- S-Adenosyl-L-methionine + Mg-13(1)-hydroxyprotoporphyrin 13-monomethyl ester <=> L-Methionine + H+ + 5'-Deoxyadenosine + Mg-13(1)-oxoprotoporphyrin 13-monomethyl ester (rxn52748)
- S-Adenosyl-L-methionine + Mg-13(1)-oxoprotoporphyrin 13-monomethyl ester <=> L-Methionine + H+ + 5'-Deoxyadenosine + 3,8-divinyl protochlorophyllide a (rxn52749)
- 2 S-Adenosyl-L-methionine + N-Adpt + Donor-H2 <=> S-Adenosyl-homocysteine + L-Methionine + 5'-Deoxyadenosine + N-Acetylphinothricin + Sulfur-Acceptors (rxn52750)
- H2O + S-Adenosyl-L-methionine + a bacteriochlorophyllide c <=> L-Methionine + H+ + 5'-Deoxyadenosine + a 7(1)-hydroxybacteriochlorophyllide c (rxn52755)
- S-Adenosyl-L-methionine + GTP + H+ + Donor-H2 <=> L-Methionine + 5'-Deoxyadenosine + Sulfur-Acceptors + (8S)-3',8-cyclo-7,8-dihydroguanosine 5'-triphosphate (rxn52820)
- H2O + 2 S-Adenosyl-L-methionine + a bacteriochlorophyllide c <=> 2 L-Methionine + 2 H+ + 2 5'-Deoxyadenosine + a bacteriochlorophyllide e (rxn53289)
- H2O + S-Adenosyl-L-methionine + a 7(1)-hydroxybacteriochlorophyllide c <=> L-Methionine + H+ + 5'-Deoxyadenosine + a 7(1),7(1)-dihydroxybacteriochlorophyllide c (rxn53290)
- S-Adenosyl-L-methionine + AIR + Donor-H2 <=> Phosphate + NH3 + Formate + L-Methionine + 5'-Deoxyadenosine + Sulfur-Acceptors + 1H-benzimidazol-5-ol (rxn53514)
- H2O + 2 S-Adenosyl-L-methionine + a bacteriochlorophyllide d <=> 2 L-Methionine + 2 H+ + 2 5'-Deoxyadenosine + a bacteriochlorophyllide f (rxn53971)
- H2O + S-Adenosyl-L-methionine + a bacteriochlorophyllide d <=> L-Methionine + H+ + 5'-Deoxyadenosine + a 7(1)-hydroxybacteriochlorophyllide d (rxn53972)
- H2O + S-Adenosyl-L-methionine + a 7(1)-hydroxybacteriochlorophyllide d <=> L-Methionine + H+ + 5'-Deoxyadenosine + a 7(1),7(1)-dihydroxybacteriochlorophyllide d (rxn53973)
- S-Adenosyl-L-methionine + [PQQ precursor protein] <=> L-Methionine + H+ + 5'-Deoxyadenosine + E-Y cross-linked-[PQQ precursor protein] (rxn54169)
- 2 S-Adenosyl-L-methionine + Reduced flavodoxin + a 2-demethylmenaquinone <=> S-Adenosyl-homocysteine + L-Methionine + 3 H+ + 5'-Deoxyadenosine + Oxidized flavodoxin + a 2-demethyl-8-methylmenaquinone (rxn54343)
- 2 S-Adenosyl-L-methionine + Donor-H2 + 2-hydroxyethylphosphonate-CMP <=> S-Adenosyl-homocysteine + L-Methionine + 5'-Deoxyadenosine + Sulfur-Acceptors + 2-hydroxyprophylphosphonate-CMP (rxn54605)
- H2O + S-Adenosyl-L-methionine + Acetyl-CoA + uridine(34) in tRNA <=> CoA + L-Methionine + 2 H+ + 5'-Deoxyadenosine + carboxymethyluridine(34) in tRNA (rxn54973)
- H2O + S-Adenosyl-L-methionine + L-cysteinyl-[sulfatase] <=> L-Methionine + 2 H+ + H2S + 5'-Deoxyadenosine + 3-oxo-L-alanyl-[sulfatase] (rxn55088)
- S-Adenosyl-L-methionine + Reduced flavodoxin + glycyl-[protein] <=> L-Methionine + H+ + 5'-Deoxyadenosine + semiquinone [flavodoxin] + glycin-2-yl radical-[protein] (rxn55167)
- S-Adenosyl-L-methionine + 7-N-[(5S)-5-amino-5-carboxypentyl]formamidino-7-deazaguanosine(15) in tRNA <=> L-Methionine + 2 H+ + delta1-Piperideine-6-L-carboxylate + 5'-Deoxyadenosine + archaeosine(15) in tRNA (rxn55422)
- S-Adenosyl-L-methionine + [mycofactocin precursor peptide]-C-terminal glycyl-L-valyl-L-tyrosine <=> CO2 + L-Methionine + 5'-Deoxyadenosine + [mycofactocin precursor peptide]-C-terminal glycyl-N-{[2-(4-hydroxyphenyl)ethenyl]-3-methylbutanamide} (rxn55875)
- S-Adenosyl-L-methionine + Donor-H2 + [mycofactocin precursor peptide]-C-terminal glycyl-N-{[2-(4-hydroxyphenyl)ethenyl]-3-methylbutanamide} <=> L-Methionine + H+ + 5'-Deoxyadenosine + Sulfur-Acceptors + [mycofactocin precursor peptide]-C-terminal glycyl-N-{5-[(4-hydroxyphenyl)methyl]-4,4-dimethyl-2-oxopyrrolidin-3-yl}acetamide (rxn55877)
- S-Adenosyl-L-methionine + CTP + H+ + Donor-H2 <=> H2O + L-Methionine + 5'-Deoxyadenosine + Sulfur-Acceptors + 3'-deoxy-3',4'-didehydro-CTP (rxn55983)
- 2 S-Adenosyl-L-methionine + Donor-H2 + L-arginyl-[methyl-coenzyme M reductase] <=> S-Adenosyl-homocysteine + L-Methionine + 2 H+ + 5'-Deoxyadenosine + Sulfur-Acceptors + (5S)-C-methyl-L-arginyl-[methyl-coenzyme M reductase] (rxn56002)
- 2 S-Adenosyl-L-methionine + H+ + Oxidized-ferredoxins + Sulfurated-Sulfur-Acceptors + NifB-with-K-cluster <=> S-Adenosyl-homocysteine + L-Methionine + 5'-Deoxyadenosine + Reduced-ferredoxins + Unsulfurated-Sulfur-Acceptors + NifB-with-L-cluster (rxn57196)
- S-Adenosyl-L-methionine + Base Q <=> L-Methionine + 2 H+ + 5'-Deoxyadenosine + 7-Aminomethyl-7-carbaguanine + 2-hydroxycyclopenta-2,4-dien-1-one (rxn57981)
- S-Adenosyl-L-methionine + apo-ACP <=> L-Methionine + H+ + 5'-Deoxyadenosine + Protein-formylglycine (rxn58264)
- 2 S-Adenosyl-L-methionine + Menaquinones + Reduced-flavodoxins <=> S-Adenosyl-homocysteine + L-Methionine + 5'-Deoxyadenosine + Oxidized-flavodoxins + a 7-methylmenaquinone (rxn58515)
- 2 S-Adenosyl-L-methionine + Cytochrome-c-arginines + Donor-H2 <=> S-Adenosyl-homocysteine + L-Methionine + 2 H+ + 5'-Deoxyadenosine + Acceptor + a [methyl coenzyme-M reductase]-(5S)-C-methyl-L-arginine (rxn59194)
- 2 S-Adenosyl-L-methionine + Reduced-flavodoxins + a 7-methylmenaquinone <=> S-Adenosyl-homocysteine + L-Methionine + 5'-Deoxyadenosine + Oxidized-flavodoxins + a 7,8-dimethylmenaquinone (rxn59740)
- S-Adenosyl-L-methionine + C-terminal Gly-L-Val-L-Tyr residue <=> CO2 + L-Methionine + 5'-Deoxyadenosine + a C-terminal [mycofactocin precursor peptide]-glycyl-L-valyl-decarboxylated L-tyrosine (rxn59813)
- S-Adenosyl-L-methionine + Methylcobalamin + 5'''-demethylclorobiocin <=> L-Methionine + 5'-Deoxyadenosine + Clorobiocin + cob(III)alamin (rxn60179)
- H2O + S-Adenosyl-L-methionine + L-Cysteine-Desulfurases <=> L-Methionine + 3 H+ + H2S + 5'-Deoxyadenosine + Protein-formylglycine (rxn60567)
- S-Adenosyl-L-methionine + 2 Donor-H2 + a peptide containing Xaa-Tyr-Gly motif <=> L-Methionine + Tyramine + 5'-Deoxyadenosine + 2 Acceptor + a peptide containing 2-oxo-beta-amino acid-Gly (rxn60604)
- 2 S-Adenosyl-L-methionine + Reduced-flavodoxins + 8-Methylmenaquinones <=> S-Adenosyl-homocysteine + L-Methionine + 5'-Deoxyadenosine + Oxidized-flavodoxins + a 7,8-dimethylmenaquinone (rxn60657)
Consumed in:
- H2O + 5'-Deoxyadenosine <=> Adenine + 5'-deoxyribose (rxn08013)
- H2O + 5'-Deoxyadenosine <=> Adenine + 5-Deoxy-D-ribose (rxn13649)
- Phosphate + 5'-Deoxyadenosine <=> Adenine + 5-Deoxyribose-1-phosphate (rxn39250)
- L-Methionine + 5'-Deoxyadenosine + cob(III)alamin + 2-methyltetrahymanol => S-Adenosyl-L-methionine + Tetrahymanol + Methylcobalamin (rxn43353)
- H2O + H+ + 5'-Deoxyadenosine => NH3 + 5'-deoxyinosine (rxn44560, EC 3.5.4.41)
- L-Methionine + 5'-Deoxyadenosine + cob(III)alamin + 2-methyldiplopterol => S-Adenosyl-L-methionine + 22-Hopanol + Methylcobalamin (rxn45485)
- L-Methionine + H+ + 5'-Deoxyadenosine + Acceptor + C-terminal glycyl-N-{5-[(4-hydroxyphenyl)methyl]-4,4-dimethyl-2-oxopyrrolidin-3-yl}acetamide residue <=> S-Adenosyl-L-methionine + Donor-H2 + a C-terminal [mycofactocin precursor peptide]-glycyl-L-valyl-decarboxylated L-tyrosine (rxn58302)